Modeling Cellular Noise Underlying Heterogeneous Cell Responses in the Epidermal Growth Factor Signaling Pathway
Modeling Cellular Noise Underlying Heterogeneous Cell Responses in the Epidermal Growth Factor Signaling Pathway. Kazunari Iwamoto, et al. PLoS Comput Biol. 2016 Nov;12(11):e1005222. PMC5130170, F1

Details of reactions are shown in .

Candidate Homo sapiens genes, from OCR of the figure and alias matching: EGF, GRB2, EGFR
